Air Pollutants (part 24 of 72)
Homo sapiens, Comparative Toxicogenomics Database, MeSH D000393

- [Air Pollutants results in increased abundance of Ozone] which affects the expression of GLRX mRNA (PMID 35430440)
- [Air Pollutants results in increased abundance of Particulate Matter] which results in decreased expression of GLRX2 mRNA (PMID 37586242)
- [Air Pollutants results in increased abundance of [Acrolein co-treated with methacrylaldehyde co-treated with alpha-pinene co-treated with Ozone]] which results in increased oxidation of GLS mRNA (PMID 32699268)
- [Air Pollutants results in increased abundance of Ozone] which affects the expression of GLT1D1 mRNA (PMID 35430440)
- [Air Pollutants results in increased abundance of Ozone] which affects the expression of GLT8D1 mRNA (PMID 35430440)
- [Air Pollutants results in increased abundance of Particulate Matter] which results in decreased expression of GLT8D1 mRNA (PMID 37586242)
- [Smoke results in increased abundance of Air Pollutants] which results in increased expression of GLT8D1 mRNA (PMID 38245732)
- [Air Pollutants results in increased abundance of Particulate Matter] which results in decreased expression of GLT8D2 mRNA (PMID 37586242)
- [Air Pollutants results in increased abundance of [Acrolein co-treated with methacrylaldehyde co-treated with alpha-pinene co-treated with Ozone]] which results in increased oxidation of GLUL mRNA (PMID 32699268)
- [Air Pollutants results in increased abundance of Ozone] which affects the expression of GLUL mRNA (PMID 35430440)
- [Air Pollutants results in increased abundance of Particulate Matter analog] which results in decreased expression of GLUL mRNA (PMID 38156290)
- [Air Pollutants results in increased abundance of Particulate Matter] which results in decreased expression of GLUL mRNA (PMID 38156290)
- [Air Pollutants results in increased abundance of Particulate Matter] which results in increased expression of GLYR1 mRNA (PMID 37586242)
- [Air Pollutants results in increased abundance of Particulate Matter] which results in decreased expression of GM2A mRNA (PMID 38156290)
- [Air Pollutants results in increased abundance of Particulate Matter] which results in decreased expression of GMCL1 mRNA (PMID 37586242)
- [Air Pollutants results in increased abundance of Ozone] which affects the expression of GMDS mRNA (PMID 35430440)
- [Air Pollutants results in increased abundance of Ozone] which affects the expression of GMFB mRNA (PMID 35430440)
- [Air Pollutants results in increased abundance of Particulate Matter] which results in decreased expression of GMFB mRNA (PMID 37586242)
- [Smoke results in increased abundance of Air Pollutants] which results in decreased expression of GMFB mRNA (PMID 38245732)
- [Air Pollutants results in increased abundance of Ozone] which affects the expression of GMFG mRNA (PMID 35430440)
- [Air Pollutants results in increased abundance of Ozone] which affects the expression of GMIP mRNA (PMID 35430440)
- [Air Pollutants results in increased abundance of Particulate Matter] which results in increased expression of GMIP mRNA (PMID 37586242)
- [Air Pollutants results in increased abundance of Particulate Matter] which results in decreased expression of GMNN mRNA (PMID 37586242)
- [Smoke results in increased abundance of Air Pollutants] which results in decreased expression of GMNN mRNA (PMID 38245732)
- [Smoke results in increased abundance of Air Pollutants] which results in increased expression of GMPPB mRNA (PMID 38245732)
- [Air Pollutants results in increased abundance of Particulate Matter analog] which results in decreased expression of GMPR mRNA (PMID 38156290)
- [Air Pollutants results in increased abundance of Particulate Matter] which results in decreased expression of GMPR mRNA (PMID 38156290)
- [Air Pollutants results in increased abundance of [Acrolein co-treated with methacrylaldehyde co-treated with alpha-pinene co-treated with Ozone]] which results in increased oxidation of GMPR2 mRNA (PMID 32699268)
- [Air Pollutants results in increased abundance of Particulate Matter] which results in decreased expression of GMPR2 mRNA (PMID 37586242)
- [Air Pollutants results in increased abundance of [Acrolein co-treated with methacrylaldehyde co-treated with alpha-pinene co-treated with Ozone]] which results in increased oxidation of GNA12 mRNA (PMID 32699268)
- [Air Pollutants results in increased abundance of Particulate Matter] which results in increased expression of GNA14-AS1 mRNA (PMID 37586242)
- [Air Pollutants results in increased abundance of Particulate Matter] which results in decreased expression of GNAI1 mRNA (PMID 37586242)
- [Smoke results in increased abundance of Air Pollutants] which results in decreased expression of GNAI1 mRNA (PMID 38245732)
- [Air Pollutants results in increased abundance of Particulate Matter] which affects the methylation of and affects the expression of GNAI3 mRNA (PMID 33212358)
- [Air Pollutants results in increased abundance of Particulate Matter] which results in decreased expression of GNAI3 mRNA (PMID 37586242)
- [Air Pollutants results in increased abundance of Particulate Matter] which results in increased expression of GNAO1-AS1 mRNA (PMID 37586242)
- [Air Pollutants results in increased abundance of [Acrolein co-treated with methacrylaldehyde co-treated with alpha-pinene co-treated with Ozone]] which results in decreased expression of GNAS mRNA (PMID 32699268)
- [Air Pollutants results in increased abundance of [Acrolein co-treated with methacrylaldehyde co-treated with alpha-pinene co-treated with Ozone]] which results in increased oxidation of GNB1 mRNA (PMID 32699268)
- [Air Pollutants results in increased abundance of [Acrolein co-treated with methacrylaldehyde co-treated with alpha-pinene co-treated with Ozone]] which results in increased oxidation of GNB2 mRNA (PMID 32699268)
- [Air Pollutants results in increased abundance of Ozone] which affects the expression of GNB2 mRNA (PMID 35430440)
- [Air Pollutants results in increased abundance of Particulate Matter] which results in decreased expression of GNE mRNA (PMID 37586242)
- [Air Pollutants results in increased abundance of Ozone] which affects the expression of GNG10 mRNA (PMID 35430440)
- [Smoke results in increased abundance of Air Pollutants] which results in decreased expression of GNG10 mRNA (PMID 38245732)
- [Air Pollutants results in increased abundance of Particulate Matter] which results in decreased expression of GNG11 mRNA (PMID 37586242, 38156290, 38200189)
- [Air Pollutants results in increased abundance of Nitrogen Dioxide] which affects the methylation of GNG13 gene (PMID 38723642)
- [Air Pollutants results in increased abundance of Particulate Matter] which affects the methylation of GNG13 gene (PMID 38723642)
- [Air Pollutants results in increased abundance of Particulate Matter] which results in increased expression of GNG2 mRNA (PMID 38156290)
- [Air Pollutants results in increased abundance of Particulate Matter] which results in increased expression of GNG4 mRNA (PMID 34015297)
- [Air Pollutants results in increased abundance of Particulate Matter] which results in increased expression of GNG8 mRNA (PMID 37586242)
- [Air Pollutants results in increased abundance of Ozone] which affects the expression of GNL1 mRNA (PMID 35430440)
- [Air Pollutants results in increased abundance of [Acrolein co-treated with methacrylaldehyde co-treated with alpha-pinene co-treated with Ozone]] which results in decreased expression of GNL2 mRNA (PMID 32699268)
- [Air Pollutants results in increased abundance of [Acrolein co-treated with methacrylaldehyde co-treated with alpha-pinene co-treated with Ozone]] which results in increased expression of GNL3 mRNA (PMID 32699268)
- [Air Pollutants results in increased abundance of Ozone] which affects the expression of GNL3 mRNA (PMID 35430440)
- [Air Pollutants results in increased abundance of [Acrolein co-treated with methacrylaldehyde co-treated with alpha-pinene co-treated with Ozone]] which results in increased oxidation of GNPAT mRNA (PMID 32699268)
- [Air Pollutants results in increased abundance of Particulate Matter] which results in decreased expression of GNPAT mRNA (PMID 37586242)
- [Air Pollutants results in increased abundance of Particulate Matter] which results in increased expression of GNPDA1 mRNA (PMID 38156290)
- [Air Pollutants results in increased abundance of Particulate Matter] which results in decreased expression of GNPDA2 mRNA (PMID 37586242)
- [Air Pollutants results in increased abundance of Particulate Matter] which results in decreased expression of GNPNAT1 mRNA (PMID 37586242)
- [Air Pollutants results in increased abundance of Ozone] which affects the expression of GNPTG mRNA (PMID 35430440)
- [Air Pollutants results in increased abundance of Ozone] which affects the expression of GOLGA1 mRNA (PMID 35430440)
- [Air Pollutants results in increased abundance of Ozone] which affects the expression of GOLGA2 mRNA (PMID 35430440)
- [Smoke results in increased abundance of Air Pollutants] which results in decreased expression of GOLGA2 mRNA (PMID 38245732)
- [Air Pollutants results in increased abundance of [Acrolein co-treated with methacrylaldehyde co-treated with alpha-pinene co-treated with Ozone]] which results in increased oxidation of GOLGA4 mRNA (PMID 32699268)
- [Air Pollutants results in increased abundance of Ozone] which affects the expression of GOLGA5 mRNA (PMID 35430440)
- [Air Pollutants results in increased abundance of Particulate Matter] which results in decreased expression of GOLGA5 mRNA (PMID 37586242)
- [Air Pollutants results in increased abundance of [Acrolein co-treated with methacrylaldehyde co-treated with alpha-pinene co-treated with Ozone]] which results in increased oxidation of GOLGA8A mRNA (PMID 32699268)
- [Air Pollutants results in increased abundance of [Acrolein co-treated with methacrylaldehyde co-treated with alpha-pinene co-treated with Ozone]] which results in increased expression of GOLGA8B mRNA (PMID 32699268)
- [Air Pollutants results in increased abundance of Particulate Matter] which results in increased expression of GOLGA8B mRNA (PMID 38156290)
- [Air Pollutants results in increased abundance of [Acrolein co-treated with methacrylaldehyde co-treated with alpha-pinene co-treated with Ozone]] which results in increased oxidation of GOLPH3 mRNA (PMID 32699268)
- [Air Pollutants results in increased abundance of Particulate Matter] which results in decreased expression of GOLPH3 mRNA (PMID 37586242)
- [Air Pollutants results in increased abundance of Particulate Matter] which results in decreased expression of GOLPH3L mRNA (PMID 37586242)
- [Air Pollutants results in increased abundance of [Acrolein co-treated with methacrylaldehyde co-treated with alpha-pinene co-treated with Ozone]] which results in increased oxidation of GOLT1B mRNA (PMID 32699268)
- [Air Pollutants results in increased abundance of Particulate Matter] which results in decreased expression of GOLT1B mRNA (PMID 37586242)
- [Air Pollutants results in increased abundance of [Acrolein co-treated with methacrylaldehyde co-treated with alpha-pinene co-treated with Ozone]] which results in increased oxidation of GON4L mRNA (PMID 32699268)
- [Air Pollutants results in increased abundance of Particulate Matter] which results in decreased expression of GON7 mRNA (PMID 37586242)
- [Smoke results in increased abundance of Air Pollutants] which results in increased expression of GON7 mRNA (PMID 38245732)
- [Air Pollutants results in increased abundance of [Acrolein co-treated with methacrylaldehyde co-treated with alpha-pinene co-treated with Ozone]] which results in decreased expression of GOPC mRNA (PMID 32699268)
- [Air Pollutants results in increased abundance of Particulate Matter] which results in decreased expression of GORAB mRNA (PMID 37586242)
- [Air Pollutants results in increased abundance of Particulate Matter] which results in increased expression of GORAB mRNA (PMID 38156290)
- [Air Pollutants results in increased abundance of [Acrolein co-treated with methacrylaldehyde co-treated with alpha-pinene co-treated with Ozone]] which results in decreased expression of and results in increased oxidation of GORASP2 mRNA (PMID 32699268)
- [Air Pollutants results in increased abundance of Ozone] which affects the expression of GORASP2 mRNA (PMID 35430440)
- [Air Pollutants results in increased abundance of [Acrolein co-treated with methacrylaldehyde co-treated with alpha-pinene co-treated with Ozone]] which results in increased expression of GOSR2 mRNA (PMID 32699268)
- [Air Pollutants results in increased abundance of Ozone] which affects the expression of GOSR2 mRNA (PMID 35430440)
- [Air Pollutants results in increased abundance of Ozone] which affects the expression of GOT1 mRNA (PMID 35430440)
- [Air Pollutants results in increased abundance of Particulate Matter] which results in increased expression of GOT1 mRNA (PMID 38156290)
- [Smoke results in increased abundance of Air Pollutants] which results in decreased expression of GOT1 mRNA (PMID 38245732)
- [Air Pollutants results in increased abundance of [Acrolein co-treated with methacrylaldehyde co-treated with alpha-pinene co-treated with Ozone]] which results in increased oxidation of GOT2 mRNA (PMID 32699268)
- [Air Pollutants results in increased abundance of Particulate Matter] which results in decreased expression of GOT2 mRNA (PMID 37586242)
- [Air Pollutants results in increased abundance of Particulate Matter] which results in decreased expression of GP9 mRNA (PMID 38200189)
- [Smoke results in increased abundance of Air Pollutants] which results in increased expression of GPAA1 mRNA (PMID 38245732)
- [Air Pollutants results in increased abundance of Particulate Matter] which results in decreased expression of GPALPP1 mRNA (PMID 37586242)
- [Air Pollutants results in increased abundance of Particulate Matter] which results in decreased expression of GPAM mRNA (PMID 37586242)
- [Air Pollutants results in increased abundance of Particulate Matter] which results in decreased expression of GPANK1 mRNA (PMID 37586242)
- [Air Pollutants results in increased abundance of Particulate Matter analog] which results in increased expression of GPAT3 mRNA (PMID 38156290)
- [Air Pollutants results in increased abundance of Particulate Matter] which results in decreased expression of GPAT3 mRNA (PMID 37586242)
- [Air Pollutants results in increased abundance of Particulate Matter] which results in increased expression of GPAT3 mRNA (PMID 38156290)
- [Air Pollutants results in increased abundance of [Acrolein co-treated with methacrylaldehyde co-treated with alpha-pinene co-treated with Ozone]] which results in increased expression of GPATCH2L mRNA (PMID 32699268)
- [Air Pollutants results in increased abundance of Particulate Matter] which results in increased expression of GPATCH2L mRNA (PMID 38156290)
- [Air Pollutants results in increased abundance of [Acrolein co-treated with methacrylaldehyde co-treated with alpha-pinene co-treated with Ozone]] which results in decreased expression of and results in increased oxidation of GPBP1 mRNA (PMID 32699268)
- [Air Pollutants results in increased abundance of Particulate Matter] which results in decreased expression of GPBP1 mRNA (PMID 37586242)
- [[Coal results in increased abundance of Smoke] which results in increased abundance of Air Pollutants] which results in decreased expression of GPBP1 mRNA (PMID 26468118)
- [Smoke results in increased abundance of Air Pollutants] which results in increased expression of GPC1 mRNA (PMID 38245732)
- [Air Pollutants results in increased abundance of Ozone] which affects the expression of GPC2 mRNA (PMID 35430440)
- [Air Pollutants results in increased abundance of Particulate Matter] which results in decreased expression of GPC6 mRNA (PMID 37586242)
- [Air Pollutants results in increased abundance of Ozone] which affects the expression of GPCPD1 mRNA (PMID 35091019, 35430440)
- [Air Pollutants results in increased abundance of Particulate Matter analog] which results in increased expression of GPCPD1 mRNA (PMID 38156290)
- [Air Pollutants results in increased abundance of Particulate Matter] which results in increased expression of GPCPD1 mRNA (PMID 38156290)
- [[Coal results in increased abundance of Smoke] which results in increased abundance of Air Pollutants] which results in decreased expression of GPD2 mRNA (PMID 26468118)
- [Smoke results in increased abundance of Air Pollutants] which results in increased expression of GPI mRNA (PMID 38245732)
- [Air Pollutants results in increased abundance of Particulate Matter] which results in increased expression of GPIHBP1 mRNA (PMID 37586242)
- [Air Pollutants results in increased abundance of Ozone] which affects the expression of GPM6A mRNA (PMID 35430440)
- [Air Pollutants results in increased abundance of Particulate Matter] which results in decreased expression of GPN1 mRNA (PMID 37586242)
- [[Coal results in increased abundance of Smoke] which results in increased abundance of Air Pollutants] which results in decreased expression of GPN1 mRNA (PMID 26468118)
- [Air Pollutants results in increased abundance of Ozone] which affects the expression of GPN3 mRNA (PMID 35430440)
- [Air Pollutants results in increased abundance of Particulate Matter] which results in decreased expression of GPN3 mRNA (PMID 37586242)
- [Air Pollutants results in increased abundance of [Acrolein co-treated with methacrylaldehyde co-treated with alpha-pinene co-treated with Ozone]] which results in increased oxidation of GPR108 mRNA (PMID 32699268)
- [Smoke results in increased abundance of Air Pollutants] which results in increased expression of GPR108 mRNA (PMID 38245732)
- [Air Pollutants results in increased abundance of Ozone] which affects the expression of GPR135 mRNA (PMID 35430440)
- [Air Pollutants results in increased abundance of Ozone] which affects the expression of GPR137 mRNA (PMID 35430440)
- [Air Pollutants results in increased abundance of Particulate Matter] which results in decreased expression of GPR137B mRNA (PMID 37586242)
- [Air Pollutants results in increased abundance of Particulate Matter] which results in increased expression of GPR137B mRNA (PMID 38156290)
- [Air Pollutants results in increased abundance of Particulate Matter] which results in decreased expression of GPR137C mRNA (PMID 37586242)
- [Air Pollutants results in increased abundance of Ozone] which affects the expression of GPR141 mRNA (PMID 35430440)
- [Air Pollutants results in increased abundance of [Acrolein co-treated with methacrylaldehyde co-treated with alpha-pinene co-treated with Ozone]] which results in decreased expression of GPR161 mRNA (PMID 32699268)
- [Air Pollutants results in increased abundance of Particulate Matter analog] which results in decreased expression of GPR162 mRNA (PMID 38156290)
- [Air Pollutants results in increased abundance of Particulate Matter] which results in decreased expression of GPR162 mRNA (PMID 38156290)
- [Smoke results in increased abundance of Air Pollutants] which results in increased expression of GPR162 mRNA (PMID 38245732)
- [Air Pollutants results in increased abundance of Particulate Matter] which results in increased expression of GPR174 mRNA (PMID 37586242)
- [Air Pollutants results in increased abundance of Particulate Matter] which results in decreased expression of GPR176 mRNA (PMID 37586242)
- [Air Pollutants results in increased abundance of Ozone] which affects the expression of GPR183 mRNA (PMID 35430440)
- [Air Pollutants results in increased abundance of Particulate Matter] which results in decreased expression of GPR20 mRNA (PMID 38156290)
- [Air Pollutants results in increased abundance of Particulate Matter] which results in decreased expression of GPR25 mRNA (PMID 38200189)
- [Air Pollutants results in increased abundance of Particulate Matter] which results in increased expression of GPR25 mRNA (PMID 37586242)
- [Air Pollutants results in increased abundance of Particulate Matter] which results in increased expression of GPR3 mRNA (PMID 38156290)
- [Air Pollutants results in increased abundance of Ozone] which affects the expression of GPR34 mRNA (PMID 35430440)
- [Smoke results in increased abundance of Air Pollutants] which results in decreased expression of GPR37 mRNA (PMID 38245732)
- [Air Pollutants results in increased abundance of Particulate Matter analog] which results in decreased expression of GPR39 mRNA (PMID 38156290)
- [Air Pollutants results in increased abundance of Particulate Matter] which results in decreased expression of GPR39 mRNA (PMID 38156290)
- [Air Pollutants results in increased abundance of Particulate Matter] which results in increased expression of GPR39 mRNA (PMID 37586242)
- [Air Pollutants results in increased abundance of Ozone] which affects the expression of GPR52 mRNA (PMID 35430440)
- [Air Pollutants results in increased abundance of Nitrogen Dioxide] which results in decreased expression of GPR55 mRNA (PMID 27448387)
- [Air Pollutants results in increased abundance of Ozone] which affects the expression of GPR65 mRNA (PMID 35430440)
- [Air Pollutants results in increased abundance of Particulate Matter] which results in increased expression of GPR68 mRNA (PMID 32487172)
- [Air Pollutants results in increased abundance of Particulate Matter] which results in increased expression of GPR75 mRNA (PMID 37586242)
- [[Vehicle Emissions results in increased abundance of Air Pollutants] which results in increased abundance of Nitrogen Dioxide] which affects the methylation of GPR75 gene (PMID 38573328)
- [Air Pollutants results in increased abundance of Particulate Matter] which results in increased expression of GPR78 mRNA (PMID 37586242)
- [Air Pollutants results in increased abundance of Ozone] which results in increased expression of GPR84 mRNA (PMID 26035830)
- [Air Pollutants results in increased abundance of Particulate Matter] which results in decreased expression of GPR85 mRNA (PMID 37586242, 38200189)
- [Smoke results in increased abundance of Air Pollutants] which results in decreased expression of GPR87 mRNA (PMID 38245732)
- [Air Pollutants results in increased abundance of Particulate Matter] which results in decreased expression of GPRASP1 mRNA (PMID 37586242)
- [Air Pollutants results in increased abundance of Particulate Matter] which results in increased expression of GPRASP1 mRNA (PMID 38156290)
- [Air Pollutants results in increased abundance of Particulate Matter] which results in increased expression of GPRASP2 mRNA (PMID 38156290)
- [Air Pollutants results in increased abundance of Particulate Matter analog] which results in decreased expression of GPRC5A mRNA (PMID 38156290)
- [Air Pollutants results in increased abundance of Particulate Matter] which results in decreased expression of GPRC5A mRNA (PMID 38156290)
- [Air Pollutants results in increased abundance of Particulate Matter] which results in decreased expression of GPRC5D mRNA (PMID 38200189)
- [Air Pollutants results in increased abundance of Particulate Matter] which results in decreased expression of GPRIN1 mRNA (PMID 38200189)
- [Air Pollutants results in increased abundance of [Acrolein co-treated with methacrylaldehyde co-treated with alpha-pinene co-treated with Ozone]] which results in increased oxidation of GPS1 mRNA (PMID 32699268)
- [Air Pollutants results in increased abundance of Ozone] which affects the expression of GPS2 mRNA (PMID 35430440)
- [Air Pollutants results in increased abundance of Particulate Matter] which results in increased expression of GPSM1 mRNA (PMID 38156290)
- [Air Pollutants results in increased abundance of Particulate Matter] which results in decreased expression of GPSM2 mRNA (PMID 38156290)
- [Air Pollutants results in increased abundance of Particulate Matter analog] which results in increased expression of GPT2 mRNA (PMID 38156290)
- [Air Pollutants results in increased abundance of Particulate Matter] which results in increased expression of GPX1 mRNA (PMID 26419736, 30278417)
- [Air Pollutants results in increased abundance of Sulfur Dioxide] which results in decreased expression of GPX1 mRNA (PMID 32248990)
- [Air Pollutants results in increased abundance of Particulate Matter] which results in increased expression of GPX2 mRNA (PMID 30278417, 38156290)
- [Smoke results in increased abundance of Air Pollutants] which results in increased expression of GPX2 mRNA (PMID 38245732)
- [Air Pollutants results in increased abundance of Ozone] which results in increased expression of GPX3 mRNA (PMID 22196529)
- [Air Pollutants results in increased abundance of Particulate Matter analog] which results in decreased expression of GPX3 mRNA (PMID 38156290)
- [Air Pollutants results in increased abundance of Particulate Matter] which results in decreased expression of GPX3 mRNA (PMID 38156290)
- [Air Pollutants results in increased abundance of Particulate Matter] which results in increased expression of GPX3 mRNA (PMID 37586242)
- [Air Pollutants results in increased abundance of Particulate Matter analog] which results in decreased expression of GPX4 mRNA (PMID 38156290)
- [Air Pollutants results in increased abundance of Particulate Matter] which results in decreased expression of GPX4 mRNA (PMID 38156290)
- [Air Pollutants results in increased abundance of Particulate Matter] which results in decreased expression of GPX4 protein (PMID 35608139)
- [Air Pollutants results in increased abundance of Particulate Matter analog] which results in increased expression of GPX7 mRNA (PMID 38156290)
- [Air Pollutants results in increased abundance of Particulate Matter] which results in increased expression of GPX7 mRNA (PMID 38156290)
- [Air Pollutants results in increased abundance of Particulate Matter] which results in decreased expression of GPX8 mRNA (PMID 37586242)
- [Air Pollutants results in increased abundance of Ozone] which affects the expression of GRAMD1A mRNA (PMID 35430440)
- [Air Pollutants results in increased abundance of [Acrolein co-treated with methacrylaldehyde co-treated with alpha-pinene co-treated with Ozone]] which results in decreased expression of GRAMD1B mRNA (PMID 32699268)
- [Air Pollutants results in increased abundance of Particulate Matter] which results in decreased expression of GRAMD1C mRNA (PMID 37586242)
- [Air Pollutants results in increased abundance of Particulate Matter analog] which results in decreased expression of GRAMD2A mRNA (PMID 38156290)
- [Air Pollutants results in increased abundance of Particulate Matter] which results in decreased expression of GRAMD2A mRNA (PMID 38156290)
- [Air Pollutants results in increased abundance of [Acrolein co-treated with methacrylaldehyde co-treated with alpha-pinene co-treated with Ozone]] which results in increased oxidation of GRAMD2B mRNA (PMID 32699268)
- [Air Pollutants results in increased abundance of Particulate Matter] which results in decreased expression of GRAMD2B mRNA (PMID 37586242)
- [Air Pollutants results in increased abundance of Particulate Matter] which results in increased expression of GRAP2 mRNA (PMID 37586242)
- [Air Pollutants results in increased abundance of Particulate Matter] which results in increased expression of GRAPL mRNA (PMID 37586242)
- [Air Pollutants results in increased abundance of [Acrolein co-treated with methacrylaldehyde co-treated with alpha-pinene co-treated with Ozone]] which results in decreased expression of GRB10 mRNA (PMID 32699268)
- [Air Pollutants results in increased abundance of Particulate Matter analog] which results in increased expression of GRB10 mRNA (PMID 38156290)
- [Air Pollutants results in increased abundance of Particulate Matter] which results in increased expression of GRB10 mRNA (PMID 38156290)
- GRB14 gene SNP affects the susceptibility to [Air Pollutants results in increased abundance of Particulate Matter] (PMID 27281273)
- [Air Pollutants results in increased abundance of Ozone] which affects the expression of GRB2 mRNA (PMID 35430440)
- [Air Pollutants results in increased abundance of Particulate Matter] which results in decreased methylation of GRB2 promoter (PMID 36442402)
- [Air Pollutants results in increased abundance of Particulate Matter] which results in increased expression of GRB2 mRNA (PMID 36442402)
- [Air Pollutants results in increased abundance of [Acrolein co-treated with methacrylaldehyde co-treated with alpha-pinene co-treated with Ozone]] which results in increased expression of GRB7 mRNA (PMID 32699268)
- [Air Pollutants results in increased abundance of Particulate Matter analog] which results in decreased expression of GRB7 mRNA (PMID 38156290)
- [Air Pollutants results in increased abundance of Particulate Matter analog] which results in decreased expression of GREB1 mRNA (PMID 38156290)
- [Air Pollutants results in increased abundance of Particulate Matter] which results in decreased expression of GREB1 mRNA (PMID 38156290)
- [Air Pollutants results in increased abundance of Particulate Matter analog] which results in increased expression of GREM1 mRNA (PMID 38156290)
- [Air Pollutants results in increased abundance of Particulate Matter] which results in decreased expression of GREM1 mRNA (PMID 37586242)
- [Air Pollutants results in increased abundance of Particulate Matter] which results in increased expression of GREM1 mRNA (PMID 38156290)
- [Air Pollutants results in increased abundance of Particulate Matter] which results in increased expression of GREP1 mRNA (PMID 37586242)
- [Air Pollutants results in increased abundance of Ozone] which affects the expression of GRHL1 mRNA (PMID 35430440)
- [Air Pollutants results in increased abundance of Particulate Matter analog] which results in decreased expression of GRHL2 mRNA (PMID 38156290)
- [Air Pollutants results in increased abundance of Particulate Matter] which results in increased expression of GRIK1-AS2 mRNA (PMID 37586242)
